# DNA-directed DNA polymerase
Organism: Homo sapiens
Source: UniProt keyword, keyword

Members (15):
1. CHRAC1, POLA1, POLB, POLD1, POLE, POLG, POLH, POLI, POLK, POLL, POLM, POLN, POLQ, PRIMPOL, REV3L